EC 2.6.1.73: methionine-glyoxylate transaminase (BRENDA)
Reaction: L-methionine + glyoxylate = 4-methylthio-2-oxobutanoate + glycine
Class: Transferases > Transferring nitrogenous groups > Transaminases
Synonyms: aminotransferase, methionine-glyoxylate, methionine-glyoxylate aminotransferase, MGAT
KEGG pathways: Cysteine and methionine metabolism

Glover, J.R.; Chapple, C.C.S.; Rothwell, S.; Tober, I.; Ellis, B.E. Allylglucosinolate biosynthesis in Brassica carinata (1988), Phytochemistry, 27, 1345-1348.
Organisms: Brassica carinata
Protein: var. R-4218
Natural substrates and products: involved in the biosynthesis of methionine-derived glucosinolates
Substrates and products: L-glutamine + 4-methylsulfanyl-2-oxobutanoate -> 2-oxoglutarate + L-methionine (187% of activity compared to glyoxylate); L-glutamine + glyoxylate -> 2-oxoglutarate + glycine (as good as L-methionine); L-histidine + glyoxylate -> 3-(1H-imidazol-4-yl)-2-oxopropanoate + glycine (16% of activity compared to L-methionine); L-homoserine + glyoxylate -> 4-hydroxy-2-oxobutanoate + glycine (56% of activity compared to L-methionine); L-methionine + 2-oxoglutarate -> 4-methylsulfanyl-2-oxobutanoate + L-glutamate (19% of activity compared to glyoxylate); L-methionine + 4-methylsulfanyl-2-oxobutanoate -> 4-methylsulfanyl-2-oxobutanoate + L-methionine (90% of activity compared to glyoxylate); L-methionine + glyoxylate -> 4-methylsulfanyl-2-oxobutanoate + glycine; L-methionine + oxaloacetate -> 4-methylsulfanyl-2-oxobutanoate + L-aspartate; L-methionine + pyruvate -> 4-methylsulfanyl-2-oxobutanoate + L-alanine (35% of activity compared to glyoxylate); L-methionine sulfone + glyoxylate -> 4-methylsulfonyl-2-oxobutanoate + glycine (29% of activity compared to L-methionine); L-methionine sulfoxide + glyoxylate -> 4-methylsulfinyl-2-oxobutanoate + glycine (54% of activity compared to L-methionine); L-methionine sulfoximine + glyoxylate -> (S-methylsulfonimidoyl)-2-oxobutanoate + glycine (35% of activity compared to L-methionine); S-methyl-L-cysteine + glyoxylate -> 3-methylsulfanyl-2-oxopropanoate + glycine (49% of activity compared to L-methionine)
Source tissue: leaf
Temperature optimum: 30 °C (assay at)
Purification: var. R-4218, partial

Chapple, C.C.S.; Glover, J.R.; Ellis, B.E. Purification and characterization of methionine:glyoxylate aminotransferase from Brassica carinata and Brassica napus (1990), Plant Physiol., 94, 1887-1896.
Organisms: Brassica carinata, Brassica napus
Protein: var. R-4218 [Brassica carinata]; var. Topas [Brassica napus]
Natural substrates and products: function in the deamination of methionine or production of methionine in the methionine-cycle [Brassica napus, Brassica carinata]; involved in the biosynthesis of methionine-derived glucosinolates [Brassica carinata]
Substrates and products: L-glutamine + 4-methylsulfanyl-2-oxobutanoate -> 2-oxoglutarate + L-methionine [Brassica napus, Brassica carinata]; L-glutamine + glyoxylate -> 2-oxoglutarate + glycine [Brassica napus, Brassica carinata]; L-methionine + 4-methylsulfanyl-2-oxobutanoate -> 4-methylsulfanyl-2-oxobutanoate + L-methionine [Brassica napus, Brassica carinata]; L-methionine + glyoxylate -> 4-methylsulfanyl-2-oxobutanoate + glycine [Brassica napus, Brassica carinata]; L-methionine + oxaloacetate -> 4-methylsulfanyl-2-oxobutanoate + L-aspartate (24% of activity compared to glyoxylate) [Brassica carinata]
Specific activity: 0.06 µmol/min/mg (isoenzyme MGAT 3, 30°C, pH 8.2) [Brassica carinata]; 0.066 µmol/min/mg (MGAT, single enzyme 30°C, pH 8.2) [Brassica napus]; 0.18 µmol/min/mg (isoenzyme MGAT 2 30°C, pH 8.2) [Brassica carinata]; 0.6 µmol/min/mg (isoenzyme MGAT 1, overall activity without separation of isoenzymes 30°C, pH 8.2) [Brassica carinata]
Source tissue: leaf [Brassica napus, Brassica carinata]
Subunits: x * 51000, SDS-PAGE [Brassica napus]; x * 49000, SDS-PAGE [Brassica carinata]
Molecular weight: 49000 Da (x * 49000, SDS-PAGE) [Brassica carinata]; 51000 Da (x * 51000, SDS-PAGE) [Brassica napus]; 230000-290000 Da (gel filtration) [Brassica napus, Brassica carinata]
Temperature optimum: 30 °C (assay at) [Brassica napus, Brassica carinata]
Storage: -60°C, desalted enzyme preparation [Brassica napus, Brassica carinata]
Purification: purification on Mono Q results in isolation of three isoenzymes, MGAT 1, MGAT 2 and MGAT 3 [Brassica carinata]; var. R-4218, partial [Brassica carinata]; var. Topas, partial [Brassica napus]